A biochemical reaction

Equation
2-Phosphinomethylmalate <=> 3-Phosphinomethylmalate

Compounds
2-Phosphinomethylmalate (C17947, C5H9O7P)
3-Phosphinomethylmalate (C21372, C5H9O7P)

Substrate-product pairs
2-Phosphinomethylmalate / 3-Phosphinomethylmalate (RC00497)

Pathways
Phosphonate and phosphinate metabolism (map00440)
Biosynthesis of secondary metabolites (map01110)

The reaction described above: 2-phosphinomethylmalate hydro-lyase [3-phosphinomethylmalate-forming]
KEGG reaction R11408
Also called: phosphinomethylmalate isomerase

Enzymes
phosphinomethylmalate isomerase (EC 4.2.1.166)

Orthologs
phosphinomethylmalate isomerase (pmi, K20930)

Comment
two-step reaction (similar to R01324, R01325+R01900)

Cross-references
RHEA: 49507
